Caption: Reactive oxygen species (ROS) mediate root stem cell maintenance. pWOX5:GFP marks the quiescent center (QC) in Arabidopsis roots. Multiple parallel signaling pathways integrate multiple transcription factors to converge as an ROS signal to regulate root stem cell maintenance. APP1 is upregulated, and ABO8 and PHB3 inhibit H2O2 signals, thus stimulating ERF109/114/115 or inhibiting WOX5. ERF109/114/115 negatively regulates root stem cell maintenance, whereas WOX5 positively regulates it. Another cascade pathway converges on RITF1 to regulate the level of H2O2 and O2•−, and its downstream products regulate PLT1/2, thus controlling stem-cell fate. Furthermore, the brassinolide signaling pathway regulates the level of BRAVO and stem-cell fate in the roots. Arrow-head line indicates stimulation effect, and “T”-shaped line shows the inhibition.
Paper: Modulatory Role of Reactive Oxygen Species in Root Development in Model Plant of Arabidopsis thaliana . Xuemei Zhou, et al. Front Plant Sci. 2020;11:485932. PMC7525048, F2
Pathway figure: Reactive oxygen species (ROS) mediate root stem cell maintenance
